Reaction catalysed:
- Preferential cleavage in B chain of insulin: 3-Asn-|-Gln-4, 13-Gly-|-Ala-14, and 26-Tyr-|-Thr-27

Swiss-Prot proteins (1 in 1 organisms):
- Aspergillus niger: P24665

This is EC 3.4.23.19, aspergillopepsin II.
Other names: Aspergillus niger var. macrosporus aspartic proteinase; proctase A; proteinase A
Class: Hydrolases (EC 3.-.-.-) > Acting on peptide bonds (peptidases) (EC 3.4.-.-) > Aspartic endopeptidases (EC 3.4.23.-)
Comments:
- Isolated from Aspergillus niger var. macrosporus, distinct from aspergillopepsin I in specificity and insensitivity to pepstatin.
- Belongs to peptidase family A4.
- Formerly EC 3.4.23.6.
